degradation of hexoses (BRENDA pathway; reactions matched in BKMS-react)

- UDP-glucosamine 4-epimerase (EC 5.1.3.16); UDP-glucose 4-epimerase (EC 5.1.3.2) [Homo sapiens GALE; Mus musculus Gale; Saccharomyces cerevisiae S288C GAL10; Escherichia coli K-12 galE; Arabidopsis thaliana UGE1, UGE2, UGE3, UGE4, UGE5; Bacillus subtilis subsp. subtilis str. 168 galE]; UDP-N-acetylglucosamine 4-epimerase (EC 5.1.3.7) [Homo sapiens GALE; Mus musculus Gale; Bacillus subtilis subsp. subtilis str. 168 galE]: UDP-alpha-D-glucose = UDP-alpha-D-galactose
   note: natural substrates
   ids: KEGG R00291; MetaCyc UDPGLUCEPIM-RXN; SABIO-RK 70,8974; BRENDA BR195
- UDP-glucose-hexose-1-phosphate uridylyltransferase (EC 2.7.7.12) [Homo sapiens GALT; Mus musculus Galt; Saccharomyces cerevisiae S288C GAL7; Escherichia coli K-12 galT; Bacillus subtilis subsp. subtilis str. 168 galT]: UDP-alpha-D-glucose + alpha-D-galactose 1-phosphate = alpha-D-glucose 1-phosphate + UDP-alpha-D-galactose
   note: natural substrates
   ids: KEGG R00955; MetaCyc GALACTURIDYLYLTRANS-RXN; SABIO-RK 1268,8526; BRENDA BR47861,BS410564
- alpha-L-fucosidase (EC 3.2.1.51) [Homo sapiens FUCA2, FUCA1; Mus musculus Fuca2, Fuca1; Arabidopsis thaliana FUC1, FUC95A, FXG1]: an alpha-L-fucoside + H2O = L-fucose + an alcohol
   note: natural substrates
   ids: KEGG R03162; MetaCyc ALPHA-L-FUCOSIDASE-RXN; BRENDA BR22667
- L-fucose isomerase (EC 5.3.1.25) [Escherichia coli K-12 fucI]; D-arabinose isomerase (EC 5.3.1.3) [Escherichia coli K-12 fucI]; L-arabinose isomerase (EC 5.3.1.4) [Escherichia coli K-12 araA; Bacillus subtilis subsp. subtilis str. 168 araA]: L-fucopyranose = L-fuculose
   note: natural substrates
   ids: KEGG R03163; MetaCyc FUCISOM-RXN; SABIO-RK 2993; BRENDA BR232
- 1-phosphofructokinase (EC 2.7.1.56) [Escherichia coli K-12 fruK; Bacillus subtilis subsp. subtilis str. 168 fruK]; 6-phosphofructokinase (EC 2.7.1.11) [Homo sapiens PFKL, PFKM, PFKP; Mus musculus Pfkl, Pfkm, Pfkp; Saccharomyces cerevisiae S288C PFK1, PFK2; Escherichia coli K-12 pfkA, pfkB; Arabidopsis thaliana PFK1, PFK2, PFK3, PFK4, PFK5, PFK6, PFK7; Bacillus subtilis subsp. subtilis str. 168 pfkA]: ATP + D-fructose 1-phosphate = ADP + D-fructose 1,6-bisphosphate
   note: natural substrates
   ids: KEGG R02071; MetaCyc 1PFRUCTPHOSN-RXN; BRENDA BR47787
- N-acetylgalactosamine kinase (EC 2.7.1.157) [Homo sapiens GALK2; Mus musculus Galk2]; N-acetylhexosamine 1-kinase (EC 2.7.1.162); galactokinase (EC 2.7.1.6) [Homo sapiens GALK1; Mus musculus Galk1; Saccharomyces cerevisiae S288C GAL1; Escherichia coli K-12 galK; Arabidopsis thaliana GAL1; Bacillus subtilis subsp. subtilis str. 168 galK]: ATP + alpha-D-galactose = ADP + alpha-D-galactose 1-phosphate
   note: natural substrates
   ids: KEGG R01092; MetaCyc GALACTOKIN-RXN; SABIO-RK 1354; BRENDA BR47790,BS357670,BS376316
- UTP-hexose-1-phosphate uridylyltransferase (EC 2.7.7.10); UTP-monosaccharide-1-phosphate uridylyltransferase (EC 2.7.7.64) [Arabidopsis thaliana USP]; UTP-glucose-1-phosphate uridylyltransferase (EC 2.7.7.9) [Homo sapiens UGP2; Mus musculus Ugp2; Saccharomyces cerevisiae S288C UGP1, YHL012W; Escherichia coli K-12 galF, galU; Arabidopsis thaliana GLCNAC1PUT2, UGP1, UGP2, UGP3; Bacillus subtilis subsp. subtilis str. 168 gtaB, yngB, ytdA]: UTP + alpha-D-galactose 1-phosphate = diphosphate + UDP-alpha-D-galactose
   note: natural substrates
   ids: KEGG R00502; MetaCyc UTPHEXPURIDYLYLTRANS-RXN; SABIO-RK 932; BRENDA BR47859,BS385894
- UDP-N-acetylglucosamine diphosphorylase (EC 2.7.7.23) [Homo sapiens UAP1; Mus musculus Uap1; Saccharomyces cerevisiae S288C QRI1; Escherichia coli K-12 glmU; Arabidopsis thaliana GLCNAC1PUT1, GLCNAC1PUT2; Bacillus subtilis subsp. subtilis str. 168 glmU]; glucose-1-phosphate thymidylyltransferase (EC 2.7.7.24) [Escherichia coli K-12 rfbA, rffH; Bacillus subtilis subsp. subtilis str. 168 rmlA]; nucleoside-triphosphate-aldose-1-phosphate nucleotidyltransferase (EC 2.7.7.28); glucose-1-phosphate cytidylyltransferase (EC 2.7.7.33) [Bacillus subtilis subsp. subtilis str. 168 yfnH]; glucuronate-1-phosphate uridylyltransferase (EC 2.7.7.44); UTP-monosaccharide-1-phosphate uridylyltransferase (EC 2.7.7.64) [Arabidopsis thaliana USP]; UDP-N-acetylgalactosamine diphosphorylase (EC 2.7.7.83) [Homo sapiens UAP1; Mus musculus Uap1; Arabidopsis thaliana GLCNAC1PUT1, GLCNAC1PUT2]; UTP-glucose-1-phosphate uridylyltransferase (EC 2.7.7.9) [Homo sapiens UGP2; Mus musculus Ugp2; Saccharomyces cerevisiae S288C UGP1, YHL012W; Escherichia coli K-12 galF, galU; Arabidopsis thaliana GLCNAC1PUT2, UGP1, UGP2, UGP3; Bacillus subtilis subsp. subtilis str. 168 gtaB, yngB, ytdA]: UTP + alpha-D-glucose 1-phosphate = diphosphate + UDP-glucose
   note: UDP-sugar pyrophosphorylase; natural substrates
   ids: KEGG R00289,R08845; MetaCyc GLUC1PURIDYLTRANS-RXN; SABIO-RK 68,8973; BRENDA BR47905,BR48768,BS383404
- L-rhamnose isomerase (EC 5.3.1.14) [Escherichia coli K-12 rhaA; Bacillus subtilis subsp. subtilis str. 168 rhaA]; ribose isomerase (EC 5.3.1.20): L-rhamnopyranose = L-rhamnulose
   note: natural substrates
   ids: KEGG R02437; MetaCyc RHAMNISOM-RXN; SABIO-RK 2372; BRENDA BR223
- L-rhamnose 1-dehydrogenase (EC 1.1.1.173); L-rhamnose 1-dehydrogenase (NADP+) (EC 1.1.1.377); L-rhamnose 1-dehydrogenase [NAD(P)+] (EC 1.1.1.378): L-rhamnose + NADP+ = L-rhamnono-1,4-lactone + NADPH + H+
   note: natural substrates
   ids: BRENDA BR51099
- L-rhamnose 1-dehydrogenase (EC 1.1.1.173); L-rhamnose 1-dehydrogenase [NAD(P)+] (EC 1.1.1.378): L-rhamnose + NAD+ = L-rhamnono-1,4-lactone + NADH + H+
   note: natural substrates
   ids: BRENDA BR51100_WOP
- phosphoglucosamine mutase (EC 5.4.2.10) [Escherichia coli K-12 glmM; Bacillus subtilis subsp. subtilis str. 168 glmM]; phosphoglucomutase (alpha-D-glucose-1,6-bisphosphate-dependent) (EC 5.4.2.2) [Homo sapiens PGM1, PGM2; Mus musculus Pgm1, Pgm2; Saccharomyces cerevisiae S288C PGM1, PGM2; Escherichia coli K-12 pgm; Arabidopsis thaliana At1g23190, At1g70730, PGMP; Bacillus subtilis subsp. subtilis str. 168 pgcA]; phosphoacetylglucosamine mutase (EC 5.4.2.3) [Homo sapiens PGM3; Mus musculus Pgm3; Saccharomyces cerevisiae S288C PCM1; Arabidopsis thaliana DRT101]; phosphoglucomutase (glucose-cofactor) (EC 5.4.2.5); phosphomannomutase (EC 5.4.2.8) [Homo sapiens PMM1, PMM2; Mus musculus Pmm1, Pmm2; Saccharomyces cerevisiae S288C SEC53; Escherichia coli K-12 manB; Arabidopsis thaliana PMM]: alpha-D-glucose 1-phosphate = D-glucose 6-phosphate
   note: natural substrates
   ids: KEGG R08639; MetaCyc PHOSPHOGLUCMUT-RXN,RXN-16999; SABIO-RK 12817,7674; BRENDA BR18,BS1162
- L-fuculokinase (EC 2.7.1.51) [Escherichia coli K-12 fucK]: ATP + L-fuculose = ADP + L-fuculose 1-phosphate
   note: natural substrates
   ids: KEGG R03241; MetaCyc FUCULOKIN-RXN; BRENDA BR47425
- rhamnulokinase (EC 2.7.1.5) [Escherichia coli K-12 rhaB; Bacillus subtilis subsp. subtilis str. 168 rhaB]: ATP + L-rhamnulose = ADP + L-rhamnulose 1-phosphate
   note: natural substrates
   ids: KEGG R03014; SABIO-RK 2864; BRENDA BR47784
- L-rhamnono-1,4-lactonase (EC 3.1.1.65): L-rhamnono-1,4-lactone + H2O = L-rhamnonate
   note: natural substrates
   ids: KEGG R03772; MetaCyc L-RHAMNONO-14-LACTONASE-RXN; BRENDA BR47927
- L-fuculose-phosphate aldolase (EC 4.1.2.17) [Escherichia coli K-12 fucA]: L-Fuculose 1-phosphate = glycerone phosphate + (S)-lactaldehyde
   note: natural substrates
   ids: KEGG R02262; MetaCyc FUCPALDOL-RXN; SABIO-RK 2229; BRENDA BR348
- rhamnulose-1-phosphate aldolase (EC 4.1.2.19) [Escherichia coli K-12 rhaD]: L-Rhamnulose 1-phosphate = glycerone phosphate + (S)-lactaldehyde
   note: natural substrates
   ids: KEGG R02263; MetaCyc RHAMNULPALDOL-RXN; SABIO-RK 2230; BRENDA BR350
- L-rhamnonate dehydratase (EC 4.2.1.90) [Escherichia coli K-12 rhmD]: L-rhamnonate = 2-dehydro-3-deoxy-L-rhamnonate + H2O
   note: natural substrates
   ids: KEGG R03774; MetaCyc L-RHAMNONATE-DEHYDRATASE-RXN; BRENDA BR48339
- 2-keto-3-deoxy-L-rhamnonate aldolase (EC 4.1.2.53) [Escherichia coli K-12 rhmA]: 2-dehydro-3-deoxy-L-rhamnonate = pyruvate + (S)-lactaldehyde
   note: natural substrates
   ids: KEGG R02261; MetaCyc RXN0-5433; BRENDA BR50712
- 2-dehydro-3-deoxy-L-rhamnonate dehydrogenase (NAD+) (EC 1.1.1.401): 2-dehydro-3-deoxy-L-rhamnonate + NAD+ = 2,4-didehydro-3-deoxy-L-rhamnonate + NADH + H+
   note: natural substrates
   ids: MetaCyc RXN-12095; BRENDA BR51641
- 2,4-didehydro-3-deoxy-L-rhamnonate hydrolase (EC 3.7.1.26): 2,4-didehydro-3-deoxy-L-rhamnonate + H2O = pyruvate + (S)-lactate
   note: natural substrates
   ids: MetaCyc RXN-12096; BRENDA BR53051
Gene names in square brackets are Swiss-Prot proteins with that EC number.